Organism: Homo sapiens
Assembly: Heterotetradecamer

Components:
1. copper cation (CHEBI:23378), 3 copies
2. heme (CHEBI:30413), 2 copies
3. COXFA4 (Cytochrome c oxidase subunit FA4, UniProt O00483), 1 copy
4. COX1 (Cytochrome c oxidase subunit 1, UniProt P00395), 1 copy
5. COX2 (Cytochrome c oxidase subunit 2, UniProt P00403), 1 copy
6. COX3 (Cytochrome c oxidase subunit 3, UniProt P00414), 1 copy
7. COX6C (Cytochrome c oxidase subunit 6C, UniProt P09669), 1 copy
8. COX8A (Cytochrome c oxidase subunit 8A, mitochondrial, UniProt P10176), 1 copy
9. COX5B (Cytochrome c oxidase subunit 5B, mitochondrial, UniProt P10606), 1 copy
10. COX6A1 (Cytochrome c oxidase subunit 6A1, mitochondrial, UniProt P12074), 1 copy
11. COX4I1 (Cytochrome c oxidase subunit 4 isoform 1, mitochondrial, UniProt P13073), 1 copy
12. COX7A2 (Cytochrome c oxidase subunit 7A2, mitochondrial, UniProt P14406), 1 copy
13. COX6B1 (Cytochrome c oxidase subunit 6B1, UniProt P14854), 1 copy
14. COX7C (Cytochrome c oxidase subunit 7C, mitochondrial, UniProt P15954), 1 copy
15. COX5A (Cytochrome c oxidase subunit 5A, mitochondrial, UniProt P20674), 1 copy
16. COX7B (Cytochrome c oxidase subunit 7B, mitochondrial, UniProt P24311), 1 copy

EC: 7.1.1.9
Rhea reactions: RHEA:11436
Reactome: R-HSA-164316
EMDB maps: EMD-6896
hu.MAP: huMAP3_07005.1, huMAP3_03863.1, huMAP3_08055.1, huMAP3_09906.1, huMAP3_07696.1, huMAP3_04820.1, huMAP3_08024.1
Evidence: physical interaction evidence used in manual assertion (ECO:0000353); wwpdb:5z62
References: PMID 30030519, PMID 30030361

Complex: Mitochondrial respiratory chain complex IV
Complex Portal accession: CPX-6123
Also called: Cytochrome c oxidase complex; COX complex

Terminal oxidase of the electron transport chain in mitochondria. It accepts electrons from cytochrome c to reduce the oxygen to water and pumps two protons from the matrix side to the intermembrane space. Electrons originating from reduced cytochrome c in the intermembrane space are transferred via the dinuclear copper center of mt:CoII and heme A of mt:CoI to the active site in mt:CoI, a binuclear center formed by heme A3 and a second copper atom.. The binuclear center reduces molecular oxygen to 2 water molecules using 4 electrons from cytochrome c in the intermembrane space and 4 protons from the mitochondrial matrix.

Gene Ontology: mitochondrial membrane (GO:0031966); respiratory chain complex IV (GO:0045277); cytochrome-c oxidase activity (GO:0004129); mitochondrial electron transport, cytochrome c to oxygen (GO:0006123); cellular respiration (GO:0045333)